Drug: Mioflazine hydrochloride (USAN)
KEGG drug D05046

Properties
- Formula: C29H30Cl2F2N4O2. 2HCl. H2O
- Exact mass: 664.1353
- Mol weight: 666.41

Efficacy
- Vasodilator (coronary)

Cross-references
- CAS: 79467-24-6
- PubChem: 47206773
- LigandBox: D05046
